# (+)-Sabinone
KEGG compound C01868

[Properties]
- Formula: C10H14O
- Exact mass: 150.1045
- Mol weight: 150.22

[Reactions]
- (+)-cis-Sabinol + NAD+ <=> (+)-Sabinone + NADH + H+ (R03745, EC 1.1.1.228)

[Classification]
- Lipids > PR  Prenol lipids > PR01 Isoprenoids > PR0102 C10 isoprenoids (monoterpenes) > PR010212 Bicyclic monoterpenoids
- Phytochemical compounds > Terpenoids > Monoterpenoids (C10) > Cyclic monoterpenes

[Cross-references]
- PubChem: 4982
- ChEBI: 15403
- LIPIDMAPS: LMPR0102120049
- KNApSAcK: C00000828
- J-GLOBAL: J2.075.646B
